Pathway figure: PI3K/Akt/mTOR pathway in lung cancer; oncogenic alterations, therapeutic opportunities, challenges, and a glance at the application of nanoparticles
Paper: The PI3K/Akt/mTOR pathway in lung cancer; oncogenic alterations, therapeutic opportunities, challenges, and a glance at the application of nanoparticles. Mohammad-Javad Sanaei, et al. Transl Oncol. 2022 Apr;18:101364. PMC8850794, F5

Caption: Figure
